MNXR105966: Amino Acid-Polyamine-Organocation (APC)

Reaction: L-alanine (MNXM1105732) [side 1] + L-citrulline (MNXM732471) [side 2] = L-alanine (MNXM1105732) [side 2] + L-citrulline (MNXM732471) [side 1]
Mass and charge balanced. Transport between compartments.
Compounds:
- L-alanine (MNXM1105732; chebi:57972), C3H7NO2, charge 0, SMILES C[C@H]([NH3+])C(=O)[O-]
- L-citrulline (MNXM732471; chebi:57743), C6H13N3O3, charge 0, SMILES NC(=O)NCCC[C@H]([NH3+])C(=O)[O-]
EC numbers: 2.A.3.8.15

The same reaction in each source database:
- BiGG r2057 (Amino Acid-Polyamine-Organocation (APC)): L-Citrulline [cytosol] + L-Alanine [extracellular] = L-Alanine [cytosol] + L-Citrulline [extracellular]
